Type: protein
Organism: Homo sapiens

Targets:
1. [this protein] up-regulates ECM_disassembly (phenotype) (indirect). PMID 17318226
2. [this protein] up-regulates Epithelial-mesenchymal_transition (phenotype) (indirect). PMID 31886121
3. [this protein] down-regulates ECM (stimulus) (indirect). PMID 17318226
4. [this protein] up-regulates the quantity of LRP2 by binding. PMID 28659595
5. [this protein] up-regulates the activity of LAMC2 by cleavage. PMID 9211848
6. [this protein] up-regulates the activity of Laminin-5 (complex) by cleavage. PMID 9211848
7. [this protein] up-regulates TGFB1 by cleavage. PMID 10652271
8. [this protein] destabilizes A2M by cleavage at Arg719, Gly702. PMID 9344465
9. [this protein] destabilizes DCN by cleavage at Ser240, Glu30. PMID 9148753
10. [this protein] destabilizes HAPLN1 by cleavage at Leu40, His31. PMID 7694569
11. [this protein] destabilizes PZP by cleavage at Thr718. PMID 9344465

Regulator: MMP2
Identifier: P08253
Protein name: 72 kDa type IV collagenase